Glutathione S-transferase omega-1 (GSTO1, UniProt P78417)

Organism: Homo sapiens
EC: 2.5.1.18; 1.8.5.1; 1.20.4.2
Copies in the complex: 2

Function
Exhibits glutathione-dependent thiol transferase and dehydroascorbate reductase activities. Has S-(phenacyl)glutathione reductase activity. Has also glutathione S-transferase activity. Participates in the biotransformation of inorganic arsenic and reduces monomethylarsonic acid (MMA) and dimethylarsonic acid.

Reactions catalysed
Aldophosphamide + Glutathione => 4-Glutathionyl cyclophosphamide + Water
Arsenate + a reduced glutaredoxin + Hydrogen Ion => Arsenite + Water + an oxidized glutaredoxin
Methylarsonate + 2 Glutathione => Methylarsonite + Oxidized glutathione
Dimethylarsinate + Hydrogen Ion + reduced electron acceptor => Dimethylarsinous acid + Water + oxidized electron acceptor